MNXR132425: reaction in the MetaNetX namespace

Reaction: Ahx-Ala-Leu + Leu-Ser-Phe(NO2) = Leu-Ser-Phe(NO2)-Ahx-Ala-Leu + H2O
Not balanced or not checked.
EC numbers: 3.4.23

The same reaction in each source database:
- SABIO-RK 13882: H2O + Leu-Ser-Phe(NO2)-Ahx-Ala-Leu = Ahx-Ala-Leu + Leu-Ser-Phe(NO2)
